DCTN3: pathway-derived functional interactions
Reactome functional interaction network. Organism: Homo sapiens.

- DCTN3 acts on [activation, same complex] HSP90AA1.
- DCTN3 acts on [activation] AR, FKBP4, HSP90AB1, NR3C1, NR3C2, PGR, PTGES3.
- DCTN3 acts on [catalysis] RAB8A.
- DCTN3 is acted on by [activation] RAB18, RAB3GAP1, RAB3GAP2, SEPTIN2.
- DCTN3 is acted on by [catalysis, same complex, shared input] PLK1.
- DCTN3 is functionally linked, without direction, to [same complex, shared input] ACTR10, ACTR1A, AHI1, AJUBA, ANK1, ANK2, ANK3, ARCN1, B9D1, B9D2, BET1, BICD1, BORA, C2CD3, CAPZA1, CAPZA2, CAPZA3, CAPZB, CC2D2A, CD55, CD59, CENPE, CEP164, CEP83, CEP89, CLIP1, COPA, COPB1, COPB2, COPE, COPG1, COPG2, COPZ1, COPZ2, DCTN1, DCTN2, DCTN4, DCTN5, DCTN6, DNAH1, DNAH5, DNAH8, DYNC1H1, DYNC1I1, DYNC1I2, DYNC1LI1, DYNC1LI2, DYNLL1, DYNLL2, FBF1, FOLR1, GALNT1, GALNT2, HEL-36, HMMR, INS, KDELR1, KIF11, KIF15, KIF18A, KIF22, KIF23, KIF26A, KIF2A, KIF2B, KIF2C, KIF3A, KIF3B, KIF3C, KIF4A, KIF4B, KIF5A, KIFAP3, KLC1, KLC2, MARK4, MKS1, MZT1, MZT2A, MZT2B, NEDD1, NME7, NPHP1, NPHP4, NUMA1, PAFAH1B1, RAB11A, RAB1B, RAB3IP, RAB6A, RACGAP1, RPGRIP1L, SCLT1, SPTA1, SPTAN1, SPTB, SPTBN1, SPTBN2, SPTBN4, SPTBN5, TCTN1, TCTN2, TCTN3, TMED10, TMED2, TMED3, TMED7, TMED9, TMEM216, TMEM67, TPX2, TTBK2, TUBG1, TUBG2, TUBGCP2, TUBGCP3, TUBGCP4, TUBGCP5, TUBGCP6, USO1, YKT6.
- DCTN3 is functionally linked, without direction, to [same complex] AKAP9, ALMS1, AURKA, CCP110, CDK1, CDK5RAP2, CEP131, CEP135, CEP152, CEP162, CEP192, CEP250, CEP290, CEP41, CEP43, CEP57, CEP63, CEP70, CEP72, CEP76, CEP78, CEP97, CETN2, CKAP5, CLASP1, CNTRL, CPAP, CSNK1D, CSNK1E, HAUS1, HAUS2, HAUS3, HAUS4, HAUS5, HAUS6, HAUS7, HAUS8, IQCB1, KIF24, MAPRE1, NDE1, NEK2, NINL, ODF2, OFD1, PCM1, PCNT, PLK4, PPP2R1A, PRKACA, PRKAR2B, SDCCAG8, SFI1, SSNA1, TUBA1A, TUBA4A, TUBB, TUBB4A, TUBB4B, YWHAE, YWHAG.
- DCTN3 is functionally linked, without direction, to [shared input] ACTR1B, COG1, COG2, COG3, COG4, COG5, COG6, COG7, COG8, GOLGA2, GOLGB1, GORASP1, HLA-DPA1, HLA-DPB1, HLA-DQA1, HLA-DQA2, HLA-DQB1, HLA-DQB2, HLA-DRA, HLA-DRB1, HLA-DRB3, HLA-DRB4, HLA-DRB5, OSBPL1A, RAB7A, RILP, TMEM115.